Regulator: clofarabine
Type: chemical
Organism: Homo sapiens
Identifier: CHEBI:681569

Targets:
clofarabine (chemical) down-regulates the activity of POLB by chemical inhibition. PMID 1707752
clofarabine (chemical) down-regulates the activity of POLG by chemical inhibition. PMID 1707752
clofarabine (chemical) down-regulates the activity of POLG2 by chemical inhibition. PMID 1707752
clofarabine (chemical) down-regulates the activity of PRIM1 by chemical inhibition. PMID 1707752
clofarabine (chemical) down-regulates the activity of PRIM2 by chemical inhibition. PMID 1707752
clofarabine (chemical) down-regulates the activity of RRM1 by chemical inhibition. PMID 1707752
clofarabine (chemical) down-regulates the activity of RRM2 by chemical inhibition. PMID 1707752